Curated chemical-gene interactions, Comparative Toxicogenomics Database
Organism: organism not stated

Interactions in context:
- [CYP3A4 protein results in decreased ethylation of Sunitinib] which results in increased chemical synthesis of the compound (PMID 29847931)
- CYP3A4 protein results in increased chemical synthesis of the compound (PMID 29847931)
- [CYP3A4 protein results in increased metabolism of Sunitinib] which results in increased chemical synthesis of the compound (PMID 29847931)

Compound: SU 12662 (MeSH C544393)
